# DENR
Organism: Homo sapiens

Complexes listed under this subunit:
1. DENR x6 [PDB; PDB:6vpr, PDB:6vpq]